Pathway: alcaligin biosynthesis
Organism: Bordetella parapertussis (strain 12822 / ATCC BAA-587 / NCTC 13253)

Class: Siderophore biosynthesis

Member: Alcaligin biosynthesis enzyme, gene alcA (BPP3443), UniProt P65200, EC 1.-.-.-
  Cofactors: FAD
